EC 3.2.2.15: DNA-deoxyinosine glycosylase

Reaction catalysed:
- Hydrolyzes DNA and polynucleotides, releasing free hypoxanthine
Other names: DNA(hypoxanthine) glycohydrolase; DNA-deoxyinosine glycosidase
Class: Hydrolases (EC 3.-.-.-) > Glycosylases (EC 3.2.-.-) > Hydrolyzing N-glycosyl compounds (EC 3.2.2.-)
